Secondary metabolite biosynthesis in Aspergillus oryzae (Yellow koji mold)

Class: Secondary metabolite biosynthesis

Member: Cyclo-acetoacetyl-L-tryptophan synthase, gene cpaA, UniProt B6F209, EC 2.3.1.-
  L-tryptophan + malonyl-CoA + acetyl-CoA => cyclo-acetoacetyl-L-tryptophan + CO2 + 2 CoA + H2O [RHEA:66900] PMID:19663400
  Function: Hybrid PKS-NRPS synthetase; part of the gene cluster that mediates the biosynthesis of the fungal neurotoxin cyclopiazonic acid (CPA), a nanomolar inhibitor of Ca(2+)-ATPase with a unique pentacyclic indole tetramic acid scaffold (PubMed:18854220, PubMed:19663400, PubMed:21608094). The hybrid two module polyketide synthase-nonribosomal peptide synthetase (PKS-NRPS) cpaS incorporates acetyl-CoA, malonyl-CoA, and tryptophan (Trp) and utilizes a C-terminal redox-incompetent reductase domain to make and release the tryptophan tetramic acid, cyclo-acetoacetyl-L-tryptophan (c-AATrp), as the first intermediate in the pathway. CpaS catalyzes a Dieckmann-type cyclization on the N-acetoacetyl-Trp intermediate bound in thioester linkage to the phosphopantetheinyl arm of the T domain to form and release c-AATrp (PubMed:18854220, PubMed:19663400, PubMed:21608094). CpaD then regiospecifically dimethylallylates c-AATrp to form beta-cyclopiazonic acid. CpaD discriminates against free Trp but accepts tryptophan-containing thiohydantoins, diketopiperazines, and linear peptides as substrates for C4-prenylation and also acts as regiospecific O-dimethylallyltransferase (DMAT) on a tyrosine-derived tetramic acid (PubMed:19877600). The beta-cyclopiazonate dehydrogenase cpaO then carries out the dehydrogenation of beta-CPA to yield an unstable enimine product, which is captured by intramolecular cyclization to create the pentacyclic fused scaffold of alpha-cyclopiazonate (PubMed:21608094). Finally, the cytochrome P450 monooxygenase cpaH mediates the conversion of CPA into the less toxic 2-oxocyclopiazonic acid, the end product of the CPA pathway in A.oryza (PubMed:21608094).
  Evidence for the pathway: experimental (PMID:18854220, PMID:19663400, PMID:21608094)
Member: Cyclo-acetoacetyl-L-tryptophan dimethylallyltransferase cpaD, gene cpaD, UniProt F5HN73, EC 2.5.1.-
  cyclo-acetoacetyl-L-tryptophan + dimethylallyl diphosphate => beta-cyclopiazonate + diphosphate [RHEA:10384] PMID:19877600
  Function: Cyclo-acetoacetyl-L-tryptophan dimethylallyltransferase; part of the gene cluster that mediates the biosynthesis of the fungal neurotoxin cyclopiazonic acid (CPA), a nanomolar inhibitor of Ca(2+)-ATPase with a unique pentacyclic indole tetramic acid scaffold (PubMed:21608094). The hybrid two module polyketide synthase-nonribosomal peptide synthetase (PKS-NRPS) cpaS incorporates acetyl-CoA, malonyl-CoA, and tryptophan (Trp) and utilizes a C-terminal redox-incompetent reductase domain to make and release the tryptophan tetramic acid, cyclo-acetoacetyl-L-tryptophan (c-AATrp), as the first intermediate in the pathway. CpaS catalyzes a Dieckmann-type cyclization on the N-acetoacetyl-Trp intermediate bound in thioester linkage to the phosphopantetheinyl arm of the T domain to form and release c-AATrp (PubMed:19663400, PubMed:21608094). CpaD then regiospecifically dimethylallylates c-AATrp to form beta-cyclopiazonic acid. CpaD discriminates against free Trp but accepts tryptophan-containing thiohydantoins, diketopiperazines, and linear peptides as substrates for C4-prenylation and also acts as a regiospecific O-dimethylallyltransferase (DMAT) on a tyrosine-derived tetramic acid (PubMed:19877600, PubMed:21608094). The beta-cyclopiazonate dehydrogenase cpaO then carries out the dehydrogenation of beta-CPA to yield an unstable enimine product, which is captured by intramolecular cyclization to create the pentacyclic fused scaffold of alpha-cyclopiazonate (PubMed:21608094). Finally, the cytochrome P450 monooxygenase cpaH mediates the conversion of CPA into the less toxic 2-oxocyclopiazonic acid, the end product of the CPA pathway in A.oryza (PubMed:21608094).
  Evidence for the pathway: experimental (PMID:19877600, PMID:21608094)
Member: Cytochrome P450 monooxygenase cpaH, gene cpaH, UniProt C9K202, EC 1.-.-.-
  Cofactors: heme
  Location: Membrane; Single-pass membrane protein
  Function: Cytochrome P450 monooxygenase; part of the gene cluster that mediates the biosynthesis of the fungal neurotoxin cyclopiazonic acid (CPA), a nanomolar inhibitor of Ca(2+)-ATPase with a unique pentacyclic indole tetramic acid scaffold (PubMed:21608094). The hybrid two module polyketide synthase-nonribosomal peptide synthetase (PKS-NRPS) cpaS incorporates acetyl-CoA, malonyl-CoA, and tryptophan (Trp) and utilizes a C-terminal redox-incompetent reductase domain to make and release the tryptophan tetramic acid, cyclo-acetoacetyl-L-tryptophan (c-AATrp), as the first intermediate in the pathway. CpaS catalyzes a Dieckmann-type cyclization on the N-acetoacetyl-Trp intermediate bound in thioester linkage to the phosphopantetheinyl arm of the T domain to form and release c-AATrp (PubMed:19663400, PubMed:21608094). CpaD then regiospecifically dimethylallylates c-AATrp to form beta-cyclopiazonic acid. CpaD discriminates against free Trp but accepts tryptophan-containing thiohydantoins, diketopiperazines, and linear peptides as substrates for C4-prenylation and also acts as a regiospecific O-dimethylallyltransferase (DMAT) on a tyrosine-derived tetramic acid (PubMed:19877600, PubMed:21608094). The beta-cyclopiazonate dehydrogenase cpaO then carries out the dehydrogenation of beta-CPA to yield an unstable enimine product, which is captured by intramolecular cyclization to create the pentacyclic fused scaffold of alpha-cyclopiazonate (PubMed:21608094). Finally, the cytochrome P450 monooxygenase cpaH mediates the conversion of CPA into the less toxic 2-oxocyclopiazonic acid, the end product of the CPA pathway in A.oryza (PubMed:21608094).
  Evidence for the pathway: experimental (PMID:21608094)
